Reaction: 9,9'-dicis-zeta-carotene:quinone oxidoreductase
KEGG reaction R07511

Equation:
9,9'-dicis-zeta-Carotene + 2 Quinone <=> 7,9,7',9'-tetracis-Lycopene + 2 Hydroquinone

Compounds:
- Quinone (C15602)
- Hydroquinone (C15603)
- 9,9'-dicis-zeta-Carotene (C15857, C40H60)
- 7,9,7',9'-tetracis-Lycopene (C15858, C40H56)

Substrate-product pairs:
- 9,9'-dicis-zeta-Carotene / 7,9,7',9'-tetracis-Lycopene (RC01959)

Enzymes:
- 1.14.99.31 Transferred to (EC 1.3.5.6)

Orthologs:
- zeta-carotene desaturase (ZDS, crtQ, K00514): Arabidopsis ZDS

Comment:
- 9,9'-dicis-zeta-carotene desaturase
- two-step reaction (see R09656+R09658)

Cross-references:
- RHEA: 30958
